MNXR112777: R09347

Reaction: Landomycin H (MNXM12083) = 11-Deoxylandomycinone (MNXM9668)
Not balanced or not checked.

The same reaction in each source database:
- KEGG R09347: 11-Deoxylandomycinone <=> Landomycin H
- ModelSEED rxn16188 (R09347): 11-Deoxylandomycinone = Landomycin H
